RHEA:73051: taurocholate(out) + hydrogencarbonate(in) = taurocholate(in) + hydrogencarbonate(out)

Left side:
- taurocholate (outside): CHEBI:36257; formula C26H44NO7S, charge -1; SMILES C[C@H](CCC(=O)NCCS(=O)(=O)[O-])[C@H]1CC[C@H]2[C@@H]3[C@H](O)C[C@@H]4C[C@H](O)CC[C@]4(C)[C@H]3C[C@H](O)[C@]12C
- hydrogencarbonate (inside): CHEBI:17544; formula CHO3, charge -1; SMILES O=C([O-])O
Right side:
- taurocholate (inside): CHEBI:36257; formula C26H44NO7S, charge -1; SMILES C[C@H](CCC(=O)NCCS(=O)(=O)[O-])[C@H]1CC[C@H]2[C@@H]3[C@H](O)C[C@@H]4C[C@H](O)CC[C@]4(C)[C@H]3C[C@H](O)[C@]12C
- hydrogencarbonate (outside): CHEBI:17544; formula CHO3, charge -1; SMILES O=C([O-])O
Reaction SMILES (left to right): [H][C@@]12C[C@H](O)CC[C@]1(C)[C@@]1([H])C[C@H](O)[C@@]3(C)[C@@]([H])(CC[C@]3([H])[C@H](C)CCC(=O)NCCS(=O)(=O)[O-])[C@]1([H])[C@H](O)C2.O=C([O-])O>>[H][C@@]12C[C@H](O)CC[C@]1(C)[C@@]1([H])C[C@H](O)[C@@]3(C)[C@@]([H])(CC[C@]3([H])[C@H](C)CCC(=O)NCCS(=O)(=O)[O-])[C@]1([H])[C@H](O)C2.O=C([O-])O
Status: approved, transport across a membrane, chemically balanced.

Enzymes curated in Swiss-Prot (2 proteins, 2 organisms):
- Rattus norvegicus (Rat): Slco1a1, Solute carrier organic anion transporter family member 1A1 (P46720; experimental; PMID:19129463)
- Mus musculus (Mouse): Slco1a1, Solute carrier organic anion transporter family member 1A1 (Q9QXZ6; curator inference; PMID:10600646)

Literature: PMID:19129463, PMID:9334206
